MNXR197767: D-glucitol:NAD+ 2-oxidoreductase

Reaction: NADH (MNXM10) + D-fructose (MNXM1363862) + H(+) (MNXM1) = D-sorbitol (MNXM736685) + NAD(+) (MNXM8)
Mass and charge balanced.
Compounds:
- NADH (MNXM10; chebi:57945), C21H27N7O14P2, charge -2, SMILES NC(=O)C1=CN([C@@H]2O[C@H](COP(=O)([O-])OP(=O)([O-])OC[C@H]3O[C@@H](N4C=NC5=C4N=CN=C5N)[C@H](O)[C@@H]3O)[C@@H](O)[C@H]2O)C=CC1
- D-fructose (MNXM1363862; chebi:37721), C6H12O6, charge 0, SMILES OC[C@H]1OC(O)(CO)[C@@H](O)[C@@H]1O
- H(+) (MNXM1; mnx:PROTON), H, charge 1, SMILES [H+]
- D-sorbitol (MNXM736685; chebi:17924), C6H14O6, charge 0, SMILES OC[C@@H](O)[C@@H](O)[C@H](O)[C@@H](O)CO
- NAD(+) (MNXM8; chebi:57540), C21H26N7O14P2, charge -1, SMILES NC(=O)C1=CC=C[N+]([C@@H]2O[C@H](COP(=O)([O-])OP(=O)([O-])OC[C@H]3O[C@@H](N4C=NC5=C4N=CN=C5N)[C@H](O)[C@@H]3O)[C@@H](O)[C@H]2O)=C1
EC numbers: 1.1.1.124 (fructose 5-dehydrogenase (NADP(+))); 1.1.1.138 (mannitol 2-dehydrogenase (NADP(+))); 1.1.1.14 (L-iditol 2-dehydrogenase); 1.1.1.15 (D-iditol 2-dehydrogenase); 1.1.1.67 (mannitol 2-dehydrogenase); 1.1.99.11 (Transferred entry: 1.1.5.14); 1.14.13.50 (pentachlorophenol monooxygenase); 2.5.1.18 (glutathione transferase); 2.7.1.59 (N-acetylglucosamine kinase); 3.2.1.14 (chitinase); 3.2.1.165 (exo-1,4-beta-D-glucosaminidase); 4.1.3.3 (N-acetylneuraminate lyase); 4.2.1.66 (cyanide hydratase); 5.1.3.8 (N-acylglucosamine 2-epimerase)

The same reaction in each source database:
- KEGG R00875 (D-glucitol:NAD+ 2-oxidoreductase): D-Sorbitol + NAD+ <=> D-Fructose + NADH + H+
- ModelSEED rxn00634 (D-Glucitol:NAD+ 2-oxidoreductase; D-sorbitol dehydrogenase (D-fructose producing); D-sorbitol dehydrogenase (R); R00875; Sorbitol dehydrogenase 1): NAD + Sorbitol = NADH + H+ + D-Fructose
- ModelSEED rxn24346 (D-sorbitol 2-dehydrogenase; 5-keto-D-fructose reductase (NADP+); 5-ketofructose reductase (NADP); ATP:N-acetyl-D-glucosamine 6-phosphotransferase; D-(-)fructose:(NADP+) 5-oxidoreductase; D-fructose dehydrogenase; D-fructose:(acceptor) 5-oxidoreductase; D-fructose:NADP+ 5-oxidoreductase; D-fructose:acceptor 5-oxidoreductase; D-mannitol dehydrogenase; D-mannitol:NAD+ 2-oxidoreductase; D-mannitol:NADP+ 2-oxidoreductase; Formamide hydro-lyase; Glutathione S-transferase; N-Acetylneuraminate lyase; N-Acetylneuraminate pyruvate-lyase; N-Acetylneuraminate pyruvate-lyase (N-acetyl-D-mannosamine-forming); N-acetyl-D-glucosamine 2-epimerase; N-acetylglucosamine kinase; R-nitrile:glutathione R-transferase; RXN-7644.c; [1,4-(N-Acetyl-beta-D-glucosaminyl)]n glycanohydrolase; beta-D-glucosaminide glucosaminohydrolase; bromoxynil,NADPH:oxygen oxidoreductase; cyanide hydratase; formamide dehydratase; formamide hydro-lyase; formamide hydro-lyase (cyanide-forming); fructose 5-(nicotinamide adenine dinucleotide phosphate) dehydrogenase; fructose 5-dehydrogenase; fructose 5-dehydrogenase (NADP); fructose 5-dehydrogenase (NADP+); fructose 5-dehydrogenase (acceptor); mannitol 2-dehydrogenase; mannitol 2-dehydrogenase (NADP); mannitol 2-dehydrogenase (NADP+); mannitol dehydrogenase): NAD + Sorbitol = NADH + H+ + C10906
- ModelSEED rxn42027 (D-sorbitol 2-dehydrogenase): NAD + Sorbitol = NADH + H+ + C10906
